Lovastatin
Cavia, Comparative Toxicogenomics Database, MeSH D008148

Effects on cell and tissue processes:
- Lovastatin results in increased apoptotic process, in Fibroblasts (PMID 9872842)
